LSM4
Organism: Homo sapiens

Complexes listed under this subunit:
1. LSm1-7 complex: LSM1, LSM3, LSM6, LSM7, LSM2, LSM5, LSM4 [CORUM; PMID 15711010]